Reaction: NADH (MNXM10) + H(+) (MNXM1) + Methyl-2,2-dimethyl-3-oxopropanoate (MNXM819702) = Methyl-2,2-dimethyl-3-hydroxypropionate (MNXM819703) + NAD(+) (MNXM8)
Mass and charge balanced.

The same reaction in each source database:
- SABIO-RK: NAD+ + Methyl-2,2-dimethyl-3-hydroxypropionate = NADH + H+ + Methyl-2,2-dimethyl-3-oxopropanoate

Names: L-serine 3-dehydrogenase (NAD(+))
EC numbers: 1.1.1.387 (L-serine 3-dehydrogenase (NAD(+)))
Source identifiers: SABIO-RK 14370
MetaNetX MNXR172250
